fgb (ZFIN:ZDB-GENE-030131-9261)
GO-CAM causal activity model. Organism: Danio rerio.

Annotated activities:
- fgb acts causally upstream of or within blood coagulation, fibrin clot formation [PMID 24098662]